MNXR123690: 4alpha-formyl-4beta-methyl-5alpha-cholesta-8-en-3beta-ol 4-hydroxylase

Reaction: 4alpha-carboxy-4beta-methyl-5alpha-cholest-8-en-3beta-ol + 2 an oxidized b-type cytochrome + H2O = 4alpha-hydroxyformyl-4beta-methyl-5alpha-cholest-8-en-3beta-ol + 2 a reduced b-type cytochrome + O2
Not balanced or not checked.

The same reaction in each source database:
- MetaCyc RXN66-17 (4alpha-formyl-4beta-methyl-5alpha-cholesta-8-en-3beta-ol 4-hydroxylase): 4alpha-formyl-4beta-methyl-5alpha-cholesta-8-en-3beta-ol + dioxygen + 2 a ferrocytochrome b5 + H+ => 4alpha-carboxy-4beta-methyl-5alpha-cholesta-8-en-3beta-ol + H2O + 2 a ferricytochrome b5
